# Oxamniquine
KEGG compound C07341

Properties
* Formula: C14H21N3O3
* Exact mass: 279.1583
* Mol weight: 279.33

Comment
* Same as: D00460

Cross-references
* CAS: 21738-42-1
* PubChem: 9548
* ChEBI: 7819 78416
* J-GLOBAL: J11.157K
